MNXR152162: ferroxamine Fe3-loading reaction (spontaneous)

Reaction: desferrioxamine B (MNXM1364553) + Fe(3+) (MNXM1370984) = ferroxamine (MNXM730516)
Not balanced or not checked.

The same reaction in each source database:
- ModelSEED rxn08510 (ferroxamine Fe3-loading reaction (spontaneous); FEOXAMexs): Fe+3 + ferroxamine minus Fe(3) = 3 H+ + Ferroxamine
